receptor-type tyrosine-protein phosphatase A
KEGG ortholog K18032
Symbol: PTPRA
EC: 3.1.3.48

## Functional classification
KEGG Orthology (KO) > Brite Hierarchies > Protein families: metabolism > Protein phosphatases and associated proteins
Enzymes > 3. Hydrolases > 3.1  Acting on ester bonds > 3.1.3  Phosphoric-monoester hydrolases > 3.1.3.48  protein-tyrosine-phosphatase
Protein phosphatases and associated proteins > Protein tyrosine phosphatases (PTPs) > Class I PTPs (Classical) > Receptor PTPs

## Genes in model organisms
Homo sapiens (human): PTPRA
Mus musculus (house mouse): Ptpra
Rattus norvegicus (rat): Ptpra
Danio rerio (zebrafish): ptpra

## Cross-references
GO: 0005001

## References
Harder KW et al. Protein-tyrosine phosphatase alpha regulates Src family kinases and alters cell-substratum adhesion. J Biol Chem 273:31890-900 (1998) PMID:9822658
